Linalool
KEGG compound C03985
Also called: 3,7-Dimethylocta-1,6-dien-3-ol; (RS)-Linalool

[Properties]
Formula: C10H18O
Exact mass: 154.1358
Mol weight: 154.25

[Reactions]
Linalool + [Reduced NADPH---hemoprotein reductase] + Oxygen <=> (6E)-8-Hydroxylinalool + [Oxidized NADPH---hemoprotein reductase] + H2O (R04366, EC 1.14.14.84)
Linalool + 2 [Reduced NADPH---hemoprotein reductase] + 2 Oxygen <=> (6E)-8-Oxolinalool + 2 [Oxidized NADPH---hemoprotein reductase] + 3 H2O (R09925, EC 1.14.14.84)
Linalool <=> Geraniol (R11866, EC 5.4.4.8)

[Classification]
Lipids > PR  Prenol lipids > PR01 Isoprenoids > PR0102 C10 isoprenoids (monoterpenes) > PR010201 Acyclic monoterpenoids
Phytochemical compounds > Terpenoids > Monoterpenoids (C10) > Linear monoterpenes

[Cross-references]
CAS: 78-70-6
PubChem: 6701
ChEBI: 17580
KNApSAcK: C00003047
NIKKAJI: J2.830D
